Organism: Homo sapiens

Steps (the source gives no order; links and order are inferred where one step's product is used by another):

(1) Complex assembly
Equation: JunB + Fra1 (FOSL1) {O-phospho-L-threonine at 231, O-phospho-L-serine at 252, O-phospho-L-serine at 265} → Fra1/JUNB {active}
Takes place in: nucleus
Where:
  Fra1/JUNB {active} = complex of Fra1 (FOSL1) {O-phospho-L-threonine at 231, O-phospho-L-serine at 252, O-phospho-L-serine at 265}, JunB
Evidence (PubMed): 1827665, 1945831, 20053986, 1406676
Leads to: step 2, step 8, step 9, step 10, step 6, step 11, step 35, step 12, step 13

(2) Complex assembly
Equation: Fra1/JUNB {active} + NFAT1-c-4-active (NFATC2) {active} → JUNB/Fra1/NFAT1-c-4 {active}
Takes place in: nucleus
Where:
  NFAT1-c-4-active (NFATC2) {active} = any of NFATc (NFATC1) {active}, NFAT1 (NFATC2) {active, O-phospho-L-serine at 53, O-phospho-L-serine at 56, O-phospho-L-serine at 99, O-phospho-L-threonine at 116, O-phospho-L-serine at 168, O-phospho-L-serine at 236, O-phospho-L-serine at 243, O-phospho-L-serine at 363, sumoylated lysine at 682, sumoylated lysine at 895}, NFAT4 (NFATC3) {active}
  JUNB/Fra1/NFAT1-c-4 {active} = complex of JunB, NFAT1-c-4-active (NFATC2) {active}, Fra1 (FOSL1)
Evidence (PubMed): 8441422
Leads to: step 3, step 4, step 5

(3) Complex assembly
Inputs: JUNB/Fra1/NFAT1-c-4 {active}
Takes place in: nucleus

(4) Complex assembly
Inputs: JUNB/Fra1/NFAT1-c-4 {active}
Takes place in: nucleus

(5) Complex assembly
Inputs: JUNB/Fra1/NFAT1-c-4 {active}
Takes place in: nucleus

(6) Complex assembly
Equation: Fra1/JUNB {active} [nucleus] + NFAT1 (NFATC2) → Fra1/JUNB/NFAT1 {active} [nucleus]
Where:
  Fra1/JUNB/NFAT1 {active} = complex of NFAT1 (NFATC2), Fra1 (FOSL1) {O-phospho-L-threonine at 231, O-phospho-L-serine at 252, O-phospho-L-serine at 265}, JunB
Evidence (PubMed): 8441422
Leads to: step 7

(7) Complex assembly
Inputs: Fra1/JUNB/NFAT1 {active}
Takes place in: nucleus
Evidence (PubMed): 8441422

(8) Gene expression
Product: MMP2
Positive regulators: Fra1/JUNB {active} [nucleus]
Evidence (PubMed): 20398633, 19289495

(9) Gene expression
Product: eNOS (NOS3)
Positive regulators: Fra1/JUNB {active} [nucleus]
Evidence (PubMed): 20371606

(10) Gene expression
Product: cyclin A (CCNA2)
Positive regulators: Fra1/JUNB {active} [nucleus]
Evidence (PubMed): 12121977, 17347653

(11) Gene expression
Product: beta4 integrin (ITGB4)
Positive regulators: Fra1/JUNB {active} [nucleus]
Evidence (PubMed): 19923172

(12) Gene expression
Product: p14ARF (CDKN2A)
Positive regulators: Fra1/JUNB {active} [nucleus]
Evidence (PubMed): 15688012

(13) Gene expression
Product: DMTF1
Positive regulators: Fra1/JUNB {active} [nucleus]
Evidence (PubMed): 15601844

(14) Complex assembly
Equation: JunB + Fra2 (FOSL2) {O-phospho-L-threonine at 270, O-phospho-L-serine at 292} → Fra2/JUNB {active}
Takes place in: nucleus
Where:
  Fra2/JUNB {active} = complex of JunB, Fra2 (FOSL2) {O-phospho-L-threonine at 270, O-phospho-L-serine at 292}
Evidence (PubMed): 1945831, 1406676
Leads to: step 15, step 16

(15) Gene expression
Product: COL1A2
Positive regulators: Fra2/JUNB {active} [nucleus]
Evidence (PubMed): 20837772, 19995753

(16) Gene expression
Product: Connexin 43 (GJA1)
Positive regulators: Fra2/JUNB {active} [nucleus]
Evidence (PubMed): 15618352, 10421804

(17) Complex assembly
Equation: Jun {O-phospho-L-serine at 63, O-phospho-L-serine at 73, O-phospho-L-threonine at 91, O-phospho-L-threonine at 93} + Fra1 (FOSL1) {O-phospho-L-threonine at 231, O-phospho-L-serine at 252, O-phospho-L-serine at 265} → Fra1/JUN {active}
Takes place in: nucleus
Where:
  Fra1/JUN {active} = complex of Fra1 (FOSL1) {O-phospho-L-threonine at 231, O-phospho-L-serine at 252, O-phospho-L-serine at 265}, Jun {O-phospho-L-serine at 63, O-phospho-L-serine at 73, O-phospho-L-threonine at 91, O-phospho-L-threonine at 93}
Evidence (PubMed): 17052890, 3130660, 20543861, 8058317, 15143165, 1945831, 9858557, 20053986, 1827665, 9858556, 17371847, 2497053, 11756554, 1406676
Leads to: step 18, step 19, step 20, step 33, step 21, step 22, step 23, step 34, step 24, step 25, step 26, step 27, step 28, step 29, step 30, step 31

(18) Gene expression
Product: MMP1
Positive regulators: Fra1/JUN {active} [nucleus]
Evidence (PubMed): 15688012

(19) Gene expression
Product: decorin (DCN)
Inhibitors (-): Fra1/JUN {active} [nucleus]
Evidence (PubMed): 8798756

(20) Gene expression
Product: uPA (PLAU)
Positive regulators: Fra1/JUN {active} [nucleus]
Evidence (PubMed): 9409785, 15558021, 19716794, 1923525

(21) Gene expression
Product: Thrombomodulin (THBD)
Positive regulators: Fra1/JUN {active} [nucleus]
Evidence (PubMed): 20472895

(22) Gene expression
Product: p14ARF (CDKN2A)
Positive regulators: Fra1/JUN {active} [nucleus]
Evidence (PubMed): 15688012

(23) Gene expression
Product: IL6
Positive regulators: Fra1/JUN {active} [nucleus]
Evidence (PubMed): 19687301, 20386569, 19966854

(24) Gene expression
Product: DMTF1
Positive regulators: Fra1/JUN {active} [nucleus]
Evidence (PubMed): 15601844

(25) Gene expression
Product: CCL2
Positive regulators: Fra1/JUN {active} [nucleus]
Evidence (PubMed): 10918580

(26) Gene expression
Product: Cyclin D1 (CCND1)
Positive regulators: Fra1/JUN {active} [nucleus]
Evidence (PubMed): 17496887, 15143165

(27) Gene expression
Product: Fra1 (FOSL1)
Positive regulators: Fra1/JUN {active} [nucleus]
Evidence (PubMed): 12773579

(28) Gene expression
Product: IL8 (CXCL8)
Positive regulators: Fra1/JUN {active} [nucleus]
Evidence (PubMed): 15256456

(29) Gene expression
Product: cyclin A (CCNA2)
Positive regulators: Fra1/JUN {active} [nucleus]
Evidence (PubMed): 12052899, 17347653

(30) Gene expression
Product: uPAR (PLAUR)
Positive regulators: Fra1/JUN {active} [nucleus]
Evidence (PubMed): 17001307, 9819396, 19716794, 17510314

(31) Gene expression
Product: MMP2
Positive regulators: Fra1/JUN {active} [nucleus]
Evidence (PubMed): 20353950, 20398633

(32) Complex assembly
Equation: FIAT (TXLNG) + Fra1 (FOSL1) {O-phospho-L-threonine at 231, O-phospho-L-serine at 252, O-phospho-L-serine at 265} → Fra1/FIAT {active}
Takes place in: nucleus
Where:
  Fra1/FIAT {active} = complex of Fra1 (FOSL1) {O-phospho-L-threonine at 231, O-phospho-L-serine at 252, O-phospho-L-serine at 265}, FIAT (TXLNG)
Evidence (PubMed): 20392257
Leads to: step 33, step 34, step 35

(33) Gene expression
Product: Mgp
Positive regulators: Fra1/JUN {active} [nucleus]
Inhibitors (-): Fra1/FIAT {active} [nucleus]
Evidence (PubMed): 20392257, 15229648, 19419315, 11425864

(34) Gene expression
Product: MMP9
Positive regulators: Fra1/JUN {active} [nucleus]
Inhibitors (-): Fra1/FIAT {active} [nucleus]
Evidence (PubMed): 20392257, 16554298

(35) Gene expression
Product: Mgp
Positive regulators: Fra1/JUNB {active} [nucleus]
Inhibitors (-): Fra1/FIAT {active} [nucleus]
Evidence (PubMed): 20392257, 15229648, 19419315, 11425864

(36) Complex assembly
Equation: USF2 + Fra1 (FOSL1) {O-phospho-L-threonine at 231, O-phospho-L-serine at 252, O-phospho-L-serine at 265} → Fra1/USF2 {active}
Takes place in: nucleus
Where:
  Fra1/USF2 {active} = complex of Fra1 (FOSL1) {O-phospho-L-threonine at 231, O-phospho-L-serine at 252, O-phospho-L-serine at 265}, USF2
Evidence (PubMed): 9160889, 18331200
Leads to: step 37

(37) Gene expression
Product: HMOX1
Inhibitors (-): Fra1/USF2 {active} [nucleus]
Evidence (PubMed): 18331200

(38) Complex assembly
Equation: Jun {O-phospho-L-serine at 63, O-phospho-L-serine at 73, O-phospho-L-threonine at 91, O-phospho-L-threonine at 93} + Fra2 (FOSL2) {O-phospho-L-threonine at 270, O-phospho-L-serine at 292} → Fra2/JUN {active}
Takes place in: nucleus
Where:
  Fra2/JUN {active} = complex of Fra2 (FOSL2) {O-phospho-L-threonine at 270, O-phospho-L-serine at 292}, Jun {O-phospho-L-serine at 63, O-phospho-L-serine at 73, O-phospho-L-threonine at 91, O-phospho-L-threonine at 93}
Evidence (PubMed): 8058317, 1945831, 10359014, 2110368, 18548006, 1406676
Leads to: step 39, step 40, step 41, step 42, step 43, step 44

(39) Gene expression
Product: LIF
Positive regulators: Fra2/JUN {active} [nucleus]
Evidence (PubMed): 18548006

(40) Gene expression
Product: Connexin 43 (GJA1)
Positive regulators: Fra2/JUN {active} [nucleus]
Evidence (PubMed): 15618352, 10421804

(41) Gene expression
Product: cyclin A (CCNA2)
Positive regulators: Fra2/JUN {active} [nucleus]
Evidence (PubMed): 12052899

(42) Gene expression
Product: COL1A2
Positive regulators: Fra2/JUN {active} [nucleus]
Evidence (PubMed): 20837772, 19995753

(43) Gene expression
Product: Cyclin D1 (CCND1)
Positive regulators: Fra2/JUN {active} [nucleus]
Evidence (PubMed): 12052899

(44) Gene expression
Product: Fra1 (FOSL1)
Positive regulators: Fra2/JUN {active} [nucleus]
Evidence (PubMed): 18435914

(45) Complex assembly
Equation: JUND + Fra1 (FOSL1) {O-phospho-L-threonine at 231, O-phospho-L-serine at 252, O-phospho-L-serine at 265} → Fra1/JUND {active}
Takes place in: nucleus
Where:
  Fra1/JUND {active} = complex of JUND, Fra1 (FOSL1) {O-phospho-L-threonine at 231, O-phospho-L-serine at 252, O-phospho-L-serine at 265}
Evidence (PubMed): 1827665, 1945831
Leads to: step 46, step 47, step 48, step 49

(46) Gene expression
Product: cyclin A (CCNA2)
Positive regulators: Fra1/JUND {active} [nucleus]
Evidence (PubMed): 17347653

(47) Gene expression
Product: MMP1
Positive regulators: Fra1/JUND {active} [nucleus]
Evidence (PubMed): 15608675, 15688012, 14519134, 15291758

(48) Gene expression
Product: IL8 (CXCL8)
Positive regulators: Fra1/JUND {active} [nucleus]
Evidence (PubMed): 15256456

(49) Gene expression
Product: p14ARF (CDKN2A)
Positive regulators: Fra1/JUND {active} [nucleus]
Evidence (PubMed): 15688012

(50) Complex assembly
Equation: JunB [nucleus] + p300 (EP300) [nucleus] + SP1 + JUND [nucleus] + Fra1 (FOSL1) {O-phospho-L-threonine at 231, O-phospho-L-serine at 252, O-phospho-L-serine at 265} [nucleus] → Fra1/p300/JUNB/JUND/SP1 {active} [nucleus]
Where:
  Fra1/p300/JUNB/JUND/SP1 {active} = complex of JUND, Fra1 (FOSL1) {O-phospho-L-threonine at 231, O-phospho-L-serine at 252, O-phospho-L-serine at 265}, JunB, SP1, p300 (EP300)
Evidence (PubMed): 17882273, 15790882
Leads to: step 51

(51) Gene expression
Product: Involucrin (IVL)
Positive regulators: Fra1/p300/JUNB/JUND/SP1 {active} [nucleus]
Evidence (PubMed): 17882273, 15790882, 7759510

(52) Complex assembly
Equation: ATF4 + Fra2 (FOSL2) {O-phospho-L-threonine at 270, O-phospho-L-serine at 292} → Fra2/ATF4 {active}
Takes place in: nucleus
Where:
  Fra2/ATF4 {active} = complex of ATF4, Fra2 (FOSL2) {O-phospho-L-threonine at 270, O-phospho-L-serine at 292}
Evidence (PubMed): 20837772
Leads to: step 53

(53) Gene expression
Product: Osteocalcin (BGLAP)
Positive regulators: Fra2/ATF4 {active} [nucleus]
Evidence (PubMed): 20837772, 19995753

(54) Complex assembly
Equation: JUND + Fra2 (FOSL2) {O-phospho-L-threonine at 270, O-phospho-L-serine at 292} → Fra2/JUND {active}
Takes place in: nucleus
Where:
  Fra2/JUND {active} = complex of JUND, Fra2 (FOSL2) {O-phospho-L-threonine at 270, O-phospho-L-serine at 292}
Evidence (PubMed): 1945831, 1406676
Leads to: step 55

(55) Gene expression
Product: Laminin alpha3 (LAMA3)
Positive regulators: Fra2/JUND {active} [nucleus]
Evidence (PubMed): 9651314

Participating genes (37): ATF4, BGLAP, CCL2, CCNA2, CCND1, CDKN2A, COL1A2, CXCL8, DCN, DMTF1, EP300, FOSL1, FOSL2, GJA1, HMOX1, IL6, ITGB4, IVL, JUN, JUNB, JUND, LAMA3, LIF, MGP, MMP1, MMP2, MMP9, NFATC1, NFATC2, NFATC3, NOS3, PLAU, PLAUR, SP1, THBD, TXLNG, USF2

Pathway: Validated transcriptional targets of AP1 family members Fra1 and Fra2
NCI-Nature Pathway Interaction Database fra_pathway